Recombination protein RecR (recR, b0472, UniProt P0A7H6)

Organism: Escherichia coli K-12 MG1655
General function: response to UV
Specific function: May play a role in DNA repair. It seems to be involved in an RecBC-independent recombinational process of DNA repair. It may act with RecF and RecO.

Gene Ontology:
Function: DNA binding; DNA recombination; DNA synthesis involved in DNA repair; metal ion binding; response to UV